MNXR167783: reaction in the MetaNetX namespace

Reaction: AH2 + (2E)-decenedioyl-CoA = A + decanedioyl-CoA
Not balanced or not checked.
Compounds:
- AH2 (MNXM1105763; chebi:17499), H4*, charge 0, SMILES [H][*]([H])([H])[H]
- (2E)-decenedioyl-CoA (MNXM145958; chebi:76347), C31H45N7O19P3S, charge -5, SMILES CC(C)(COP(=O)([O-])OP(=O)([O-])OC[C@H]1O[C@@H](N2C=NC3=C2N=CN=C3N)[C@H](O)[C@@H]1OP(=O)([O-])[O-])[C@@H](O)C(=O)NCCC(=O)NCCSC(=O)/C=C/CCCCCCC(=O)[O-]
- A (MNXM35; chebi:13193), H4*, charge 0, SMILES [H][*]([H])([H])[H]
- decanedioyl-CoA (MNXM726242; chebi:76316), C31H47N7O19P3S, charge -5, SMILES CC(C)(COP(=O)([O-])OP(=O)([O-])OC[C@H]1O[C@@H](N2C=NC3=C2N=CN=C3N)[C@H](O)[C@@H]1OP(=O)([O-])[O-])[C@@H](O)C(=O)NCCC(=O)NCCSC(=O)CCCCCCCCC(=O)[O-]

The same reaction in each source database:
- Rhea 40307: decanedioyl-CoA + A = (2E)-decenedioyl-CoA + AH2
